Organism: Severe acute respiratory syndrome-related coronavirus
Assembly: Heterodimer

Components:
- rep processed chain (Replicase polyprotein 1ab, UniProt P0C6X7-PRO_0000037317), 1 copy
- rep processed chain (Replicase polyprotein 1ab, UniProt P0C6X7-PRO_0000037322), 1 copy

Disease: Severe acute respiratory syndrome (SARS) [EFO:0000694]: A viral respiratory infection caused by the SARS coronavirus. It is transmitted through close person-to-person contact. It is manifested with high fever, headache, dry cough and myalgias. It may progress to pneumonia and cause death.
EC: 2.1.1.
Reactome: R-COV-9683433
PDB structures: 3r24, 2xyq, 2xyr, 2xyv
Evidence: physical interaction evidence used in manual assertion (ECO:0000353); intact:EBI-25487349
References: PMID 18255185, PMID 22022266, PMID 21637813

Complex: SARS-CoV NSP10-NSP16 2'-O-methyltransferase complex
Complex Portal accession: CPX-5709
Also called: SARS-CoV NSP16/NSP10 complex

2'-O-methyltransferase complex of the SARS-CoV coronavirus which mediates mRNA cap 2'-O-ribose methylation to the 5'-cap structure of viral mRNAs using S-adenosyl-L-methionine (SAM, CHEBI:15414) as the methyl donor. The cap structure is essential for efficient splicing, nuclear export, translation and mRNA stability.

Properties: NSP10 forms a homododecamer in isolation.

Gene Ontology: mRNA (nucleoside-2'-O-)-methyltransferase activity (GO:0004483); 7-methylguanosine mRNA capping (GO:0006370); S-adenosyl-L-methionine binding (GO:1904047); mRNA cap methyltransferase complex (GO:0031533); RNA binding (GO:0003723)